Cell Adhesion Molecules and Their Ligands (part 1 of 3)
KEGG BRITE hierarchy ko04516

## 1. Immunoglobulin Superfamily
Immune system
  B7-CD28 family
    CD28; CD28 antigen [KO:K06470]
      K05412 CD80; CD80 antigen  Cell adhesion molecules (CAMs)
      K05413 CD86; CD86 antigen  Cell adhesion molecules (CAMs)
      K06710 ICOSLG, ICOSL; inducible T-cell co-stimulator ligand  Cell adhesion molecules (CAMs)
    CD80; CD80 antigen [KO:K05412]
      K06470 CD28; CD28 antigen  Cell adhesion molecules (CAMs)
      K06538 CTLA4, CD152; cytotoxic T-lymphocyte-associated protein 4  Cell adhesion molecules (CAMs)
      K06745 PDCD1LG1, CD274; programmed cell death 1 ligand 1  Cell adhesion molecules (CAMs)
    CD86; CD86 antigen [KO:K05413]
      K06470 CD28; CD28 antigen  Cell adhesion molecules (CAMs)
      K06538 CTLA4, CD152; cytotoxic T-lymphocyte-associated protein 4  Cell adhesion molecules (CAMs)
    CTLA4, CD152; cytotoxic T-lymphocyte-associated protein 4 [KO:K06538]
      K05412 CD80; CD80 antigen  Cell adhesion molecules (CAMs)
      K05413 CD86; CD86 antigen  Cell adhesion molecules (CAMs)
      K06710 ICOSLG, ICOSL; inducible T-cell co-stimulator ligand  Cell adhesion molecules (CAMs)
    PDCD1, PD1; programmed cell death 1 [KO:K06744]
      K06745 PDCD1LG1, CD274; programmed cell death 1 ligand 1  Cell adhesion molecules (CAMs)
      K06708 PDCD1LG2, CD273; programmed cell death 1 ligand 2  Cell adhesion molecules (CAMs)
    BTLA; B and T lymphocyte associated [KO:K06707]
    PDCD1LG1, CD274; programmed cell death 1 ligand 1 [KO:K06745]
      K06744 PDCD1, PD1; programmed cell death protein 1  Cell adhesion molecules (CAMs)
      K05412 CD80; CD80 antigen  Cell adhesion molecules (CAMs)
    PDCD1LG2, CD273; programmed cell death 1 ligand 2 [KO:K06708]
      K06744 PDCD1, PD1; programmed cell death protein 1  Cell adhesion molecules (CAMs)
    B7H3; B7 homolog 3 [KO:K06746]
    B7H4; immune costimulatory protein B7-H4 [KO:K06747]
    ICOS, AILIM; inducible T-cell co-stimulator [KO:K06713]
      K06710 ICOSLG, ICOSL; inducible T-cell co-stimulator ligand  Cell adhesion molecules (CAMs)
    ICOSLG, ICOSL; inducible T-cell co-stimulator ligand [KO:K06710]
      K06713 ICOS, AILIM; inducible T-cell co-stimulator  Cell adhesion molecules (CAMs)
      K06470 CD28; CD28 antigen  Cell adhesion molecules (CAMs)
      K06538 CTLA4, CD152; cytotoxic T-lymphocyte-associated protein 4  Cell adhesion molecules (CAMs)
    NCR3LG1, B7H6; natural cytotoxicity triggering receptor 3 ligand 1 [KO:K16349]
      K06743 NCR3; natural cytotoxicity triggering receptor 3  Cell adhesion molecules (CAMs)
    NCR3; natural cytotoxicity triggering receptor 3 [KO:K06743]
      K16349 NCR3LG1, B7H6; natural cytotoxicity triggering receptor 3 ligand 1  Cell adhesion molecules (CAMs)
    TIGIT; T-cell immunoreceptor with Ig and ITIM domains [KO:K16350]
      K06531 PVRL2; poliovirus receptor-related protein 2  Cell adhesion molecules (CAMs)
      K06592 PVRL3; poliovirus receptor-related protein 3  Cell adhesion molecules (CAMs)
      K06539 PVR, NECL5; poliovirus receptor  Cell adhesion molecules (CAMs)
  CD2 family
    CD2; CD2 antigen [KO:K06449]
      K06492 CD58, LFA3; CD58 antigen  Cell adhesion molecules (CAMs)
      K06479 CD48, BCM1; CD48 antigen  Cell adhesion molecules (CAMs)
      K04008 CD59; CD59 antigen  Other cell surface / pericellular molecules
    CD48, BCM1; CD48 antigen [KO:K06479]
      K06449 CD2; CD2 antigen  Cell adhesion molecules (CAMs)
      K06582 CD244; natural killer cell receptor 2B4  Cell adhesion molecules (CAMs)
      K05856 LCK; lymphocyte cell-specific protein tyrosine kinase [EC:2.7.10.2]  Soluble ligands
      K05703 FYN; tyrosine-protein kinase Fyn [EC:2.7.10.2]  Soluble ligands
    CD58, LFA3; CD58 antigen [KO:K06492]
      K06449 CD2; CD2 antigen  Cell adhesion molecules (CAMs)
    CD84; CD84 antigen [KO:K06511]
      K06511 CD84; CD84 antigen  Cell adhesion molecules (CAMs)
    CD244; natural killer cell receptor 2B4 [KO:K06582]
      K06479 CD48, BCM1; CD48 antigen  Cell adhesion molecules (CAMs)
    LY9; lymphocyte antigen 9 [KO:K06570]
      K06570 LY9; lymphocyte antigen 9  Cell adhesion molecules (CAMs)
    SLAMF1, CD150; signaling lymphocytic activation molecule family member 1 [KO:K06536]
      K06536 SLAMF1, CD150; signaling lymphocytic activation molecule family member 1  Cell adhesion molecules (CAMs)
    SLAMF7; SLAM family member 7 [KO:K06733]
      K06733 SLAMF7; SLAM family member 7  Cell adhesion molecules (CAMs)
  ICAM family
    ICAM1; intercellular adhesion molecule 1 [KO:K06490]
      LFA-1  Cell adhesion molecules (CAMs)
        K05718 ITGAL; integrin alpha L
        K06464 ITGB2; integrin beta 2
      CR3, Mac-1  Cell adhesion molecules (CAMs)
        K06461 ITGAM; integrin alpha M
        K06464 ITGB2; integrin beta 2
      K06477 SPN, CD43; sialophorin  Cell adhesion molecules (CAMs)
      enterotoxin type A, putative [SAC:SACOL1657]  Bacterial pathogens
      seb; staphylococcal enterotoxin B [SAC:SACOL0907]  Bacterial pathogens
      K11043 tst; toxic shock syndrome toxin-1  Bacterial pathogens
      sec3; enterotoxin typeC3 [SAV:SAV2009]  Bacterial pathogens
      speA3; exotoxin type A - phage associated [SPG:SpyM3_1301]  Bacterial pathogens
      Human coxsackievirus A21 (strain Coe) [TAX:12070], VP1, 2, 3  Viruses
      Human rhinovirus A [TAX:147711] [RS:NC_001617], VP1, 2, 3  Viruses
    ICAM2; intercellular adhesion molecule 2 [KO:K06523]
      LFA-1  Cell adhesion molecules (CAMs)
        K05718 ITGAL; integrin alpha L
        K06464 ITGB2; integrin beta 2
      CR3, Mac-1  Cell adhesion molecules (CAMs)
        K06461 ITGAM; integrin alpha M
        K06464 ITGB2; integrin beta 2
      K06563 CD209; CD209 antigen  Cell adhesion molecules (CAMs)
      enterotoxin type A, putative [SAC:SACOL1657]  Bacterial pathogens
      seb; staphylococcal enterotoxin B [SAC:SACOL0907]  Bacterial pathogens
      K11043 tst; toxic shock syndrome toxin-1  Bacterial pathogens
      sec3; enterotoxin typeC3 [SAV:SAV2009]  Bacterial pathogens
      speA3; exotoxin type A - phage associated [SPG:SpyM3_1301]  Bacterial pathogens
    ICAM3; intercellular adhesion molecule 3 [KO:K06486]
      LFA-1  Cell adhesion molecules (CAMs)
        K05718 ITGAL; integrin alpha L
        K06464 ITGB2; integrin beta 2
      alpha D beta 2  Cell adhesion molecules (CAMs)
        K06594 ITGAD; integrin alpha D
        K06464 ITGB2; integrin beta 2
      K06563 CD209; CD209 antigen  Cell adhesion molecules (CAMs)
  SIGLEC family
    SN, SIGLEC1; sialoadhesin [KO:K06548]
      K06477 SPN, CD43; sialophorin  Cell adhesion molecules (CAMs)
      GM3; Hematoside [GL:G00108]  Other cell surface / pericellular molecules
      6'-Sialyllactose [GL:G00265]  Other cell surface / pericellular molecules
    CD22, SIGLEC2; CD22 antigen [KO:K06467]
      K06478 PTPRC, CD45; receptor-type tyrosine-protein phosphatase C [EC:3.1.3.48]  Other cell surface / pericellular molecules
      6'-Sialyllactose [GL:G00265]  Other cell surface / pericellular molecules
      Sialyl-Tn antigen [GL:G00035]  Other cell surface / pericellular molecules
      Sialyl-Tn (Gc) [GL:G00225]  Other cell surface / pericellular molecules
      PSGP; Polysialoglycoprotein [GL:G00642]  Other cell surface / pericellular molecules
      Core 3-sialyl-Tn [GL:G00901]  Other cell surface / pericellular molecules
    CD33, SIGLEC3; CD33 antigen [KO:K06473]
      6'-Sialyllactose [GL:G00265]  Other cell surface / pericellular molecules
      GM3; Hematoside [GL:G00108]  Other cell surface / pericellular molecules
      Sialyl-Tn antigen [GL:G00035]  Other cell surface / pericellular molecules
      Sialyl-Tn (Gc) [GL:G00225]  Other cell surface / pericellular molecules
      PSGP; Polysialoglycoprotein [GL:G00642]  Other cell surface / pericellular molecules
      Core 3-sialyl-Tn [GL:G00901]  Other cell surface / pericellular molecules
    SIGLEC5_14; sialic acid binding Ig-like lectin 5/14 [KO:K06549]
      GM3; Hematoside [GL:G00108]  Other cell surface / pericellular molecules
      6'-Sialyllactose [GL:G00265]  Other cell surface / pericellular molecules
      Sialyl-Tn antigen [GL:G00035]  Other cell surface / pericellular molecules
      Sialyl-Tn (Gc) [GL:G00225]  Other cell surface / pericellular molecules
      PSGP; Polysialoglycoprotein [GL:G00642]  Other cell surface / pericellular molecules
      Core 3-sialyl-Tn [GL:G00901]  Other cell surface / pericellular molecules
      GD3; CD60a [GL:G00113]  Other cell surface / pericellular molecules
    SIGLEC6; sialic acid binding Ig-like lectin 6 [KO:K06738]
      Sialyl-Tn antigen [GL:G00035]  Other cell surface / pericellular molecules
      Sialyl-Tn (Gc) [GL:G00225]  Other cell surface / pericellular molecules
      PSGP; Polysialoglycoprotein [GL:G00642]  Other cell surface / pericellular molecules
      Core 3-sialyl-Tn [GL:G00901]  Other cell surface / pericellular molecules
    SIGLEC7; sialic acid binding Ig-like lectin 7 [KO:K06739]
      GD3; CD60a [GL:G00113]  Other cell surface / pericellular molecules
      6'-Sialyllactose [GL:G00265]  Other cell surface / pericellular molecules
      GM3; Hematoside [GL:G00108]  Other cell surface / pericellular molecules
    SIGLEC8; sialic acid binding Ig-like lectin 8 [KO:K06748]
      GM3; Hematoside [GL:G00108]  Other cell surface / pericellular molecules
      6'-Sialyllactose [GL:G00265]  Other cell surface / pericellular molecules
    SIGLEC9; sialic acid binding Ig-like lectin 9 [KO:K06740]
      GM3; Hematoside [GL:G00108]  Other cell surface / pericellular molecules
      sialyl Lewis x antigen [GL:G00242]  Other cell surface / pericellular molecules
      6'-Sialyllactose [GL:G00265]  Other cell surface / pericellular molecules
    SIGLEC10; sialic acid binding Ig-like lectin 10 [KO:K06749]
      GM3; Hematoside [GL:G00108]  Other cell surface / pericellular molecules
      6'-Sialyllactose [GL:G00265]  Other cell surface / pericellular molecules
    SIGLEC11; sialic acid binding Ig-like lectin 11 [KO:K06750]
      GD3; CD60a [GL:G00113]  Other cell surface / pericellular molecules
    SIGLEC15; sialic acid binding Ig-like lectin 15 [KO:K16352]
  MHC
    MHC1; major histocompatibility complex, class I [KO:K06751]
      K06458 CD8A; CD8A antigen, alpha polypeptide  Cell adhesion molecules (CAMs)
      K06459 CD8B; CD8B antigen, beta polypeptide  Cell adhesion molecules (CAMs)
      Human adenovirus type 5 [TAX:28285], fiber protein  Viruses
      Simian virus 40 [TAX:10633] [RS:NC_001669]  Viruses
      Human T-lymphotropic virus 1 [TAX:11908] [RS:NC_001436], p12I  Viruses
    MHC2; major histocompatibility complex, class II [KO:K06752]
      K06454 CD4; CD4 antigen  Cell adhesion molecules (CAMs)
      K06565 LAG3; lymphocyte-activation gene 3 protein  Cell adhesion molecules (CAMs)
  Others
    ALCAM; activated leukocyte cell adhesion molecule [KO:K06547]
      K06547 ALCAM; activated leukocyte cell adhesion molecule  Cell adhesion molecules (CAMs)
      K06456 CD6; CD6 antigen  Other cell surface / pericellular molecules
    CD4; CD4 antigen [KO:K06454]
      K06752 MHC2; major histocompatibility complex, class II  Cell adhesion molecules (CAMs)
      Human herpesvirus 7 [TAX:10372] [RS:NC_001716], gB  Viruses
      Human immunodeficiency virus 1 [TAX:11676] [RS:NC_001802], gp120, 41  Viruses
      Human immunodeficiency virus 2 [TAX:11709] [RS:NC_001722], env  Viruses
      Simian immunodeficiency virus [TAX:11723] [RS:NC_001549], env  Viruses
      Simian immunodeficiency virus 2 [TAX:159122] [RS:NC_004455], env  Viruses
    CD8A; CD8A antigen, alpha polypeptide [KO:K06458]
      K06751 MHC1; major histocompatibility complex, class I  Cell adhesion molecules (CAMs)
      Human immunodeficiency virus 1 [TAX:11676] [RS:NC_001802], gp120, 41  Viruses
    CD8B; CD8B antigen, beta polypeptide 1 [KO:K06459]
      K06751 MHC1; major histocompatibility complex, class I  Cell adhesion molecules (CAMs)
      Human immunodeficiency virus 1 [TAX:11676] [RS:NC_001802], gp120, 41  Viruses
    CD226, DNAM1; CD226 antigen [KO:K06567]
      K06539 PVR, NECL5; poliovirus receptor  Cell adhesion molecules (CAMs)
      K06531 PVRL2; poliovirus receptor-related protein 2  Cell adhesion molecules (CAMs)
      LFA-1  Cell adhesion molecules (CAMs)
        K05718 ITGAL; integrin alpha L
        K06464 ITGB2; integrin beta 2
    LAG3; lymphocyte-activation gene 3 protein [KO:K06565]
      K06752 MHC2; major histocompatibility complex, class II  Cell adhesion molecules (CAMs)
Neural system
  5/2 subfamily
    NCAM; neural cell adhesion molecule [KO:K06491]
      K06491 NCAM; neural cell adhesion molecule  Cell adhesion molecules (CAMs)
      K06755 ROBO3; roundabout, axon guidance receptor 3  Cell adhesion molecules (CAMs)
      K06550 L1CAM; L1 cell adhesion molecule  Cell adhesion molecules (CAMs)
      K06794 NCAN, CSPG3; neurocan core protein  Cell adhesion molecules (CAMs)
      K06760 CNTN2; contactin 2  Cell adhesion molecules (CAMs)
      K04362 FGFR1; fibroblast growth factor receptor 1 [EC:2.7.10.1]  Cell adhesion molecules (CAMs)
      K05095 FGFR4; fibroblast growth factor receptor 4 [EC:2.7.10.1]  Cell adhesion molecules (CAMs)
      K06254 AGRN; agrin  Extracellular matrix (ECM) components
      K06831 LGALS3; galectin-3  Other cell surface / pericellular molecules
      Rabies virus [TAX:11292] [RS:NC_001542], G  Viruses
  5/3 subfamily
    ROBO1; roundabout, axon guidance receptor 1 [KO:K06753]
      K06753 ROBO1; roundabout, axon guidance receptor 1  Cell adhesion molecules (CAMs)
      K06755 ROBO3; roundabout, axon guidance receptor 3  Cell adhesion molecules (CAMs)
      K06784 ROBO4; roundabout, axon guidance receptor 4  Cell adhesion molecules (CAMs)
      K06838 SLIT1; slit 1  Other cell surface / pericellular molecules
      K06839 SLIT2; slit 2  Other cell surface / pericellular molecules
      K06850 SLIT3; slit 3  Other cell surface / pericellular molecules
    ROBO2; roundabout, axon guidance receptor 2 [KO:K06754]
      K06754 ROBO2; roundabout, axon guidance receptor 2  Cell adhesion molecules (CAMs)
      K06838 SLIT1; slit 1  Other cell surface / pericellular molecules
      K06839 SLIT2; slit 2  Other cell surface / pericellular molecules
    ROBO3; roundabout, axon guidance receptor 3 [KO:K06755]
      K06753 ROBO1; roundabout, axon guidance receptor 1  Cell adhesion molecules (CAMs)
      K06755 ROBO3; roundabout, axon guidance receptor 3  Cell adhesion molecules (CAMs)
      K06491 NCAM; neural cell adhesion molecule  Cell adhesion molecules (CAMs)
  6/5 subfamily
    NRCAM; neuronal cell adhesion molecule [KO:K06756]
      K06756 NRCAM; neuronal cell adhesion molecule  Cell adhesion molecules (CAMs)
      K06757 NFASC; neurofascin  Cell adhesion molecules (CAMs)
      K06759 CNTN1; contactin 1  Cell adhesion molecules (CAMs)
      K06760 CNTN2; contactin 2  Cell adhesion molecules (CAMs)
      VLA-4  Cell adhesion molecules (CAMs)
        K06483 ITGA4; integrin alpha 4
        K05719 ITGB1; integrin beta 1
      K06794 NCAN, CSPG3; neurocan core protein  Cell adhesion molecules (CAMs)
      K08114 PTPRZ; receptor-type tyrosine-protein phosphatase zeta [EC:3.1.3.48]  Cell adhesion molecules (CAMs)
      K06819 NRP2; neuropilin 2  Cell adhesion molecules (CAMs)
      K06820 PLXNA; plexin A  Cell adhesion molecules (CAMs)
      K06842 SEMA6; semaphorin 6  Other cell surface / pericellular molecules
      K16364 GLDN; GLDN; gliomedin  Other cell surface / pericellular molecules
    NFASC; neurofascin [KO:K06757]
      K06756 NRCAM; neuronal cell adhesion molecule  Cell adhesion molecules (CAMs)
      K06550 L1CAM; L1 cell adhesion molecule  Cell adhesion molecules (CAMs)
      K06759 CNTN1; contactin 1  Cell adhesion molecules (CAMs)
      K16364 GLDN; GLDN; gliomedin  Other cell surface / pericellular molecules
    CHL1; L1 cell adhesion molecule like protein [KO:K06758]
      K06758 CHL1; L1 cell adhesion molecule like protein  Cell adhesion molecules (CAMs)
      K06819 NRP2; neuropilin 2  Cell adhesion molecules (CAMs)
      K03283 HSPA1_8; heat shock 70kDa protein 1/8  Other cell surface / pericellular molecules
      K09525 DNAJC5; DnaJ homolog subfamily C member 5  Other cell surface / pericellular molecules
      K16365 SGTA; small glutamine-rich tetratricopeptide repeat-containing protein alpha  Other cell surface / pericellular molecules
    L1CAM; L1 cell adhesion molecule [KO:K06550]
      K06550 L1CAM; L1 cell adhesion molecule  Cell adhesion molecules (CAMs)
      K06491 NCAM; neural cell adhesion molecule  Cell adhesion molecules (CAMs)
      K06757 NFASC; neurofascin  Cell adhesion molecules (CAMs)
      VLA-5  Cell adhesion molecules (CAMs)
        K06484 ITGA5; integrin alpha 5
        K05719 ITGB1; integrin beta 1
      VNR  Cell adhesion molecules (CAMs)
        K06487 ITGAV; integrin alpha V
        K06493 ITGB3; integrin beta 3
      K06759 CNTN1; contactin 1  Cell adhesion molecules (CAMs)
      K06760 CNTN2; contactin 2  Cell adhesion molecules (CAMs)
      K06794 NCAN, CSPG3; neurocan core protein  Cell adhesion molecules (CAMs)
      K04362 FGFR1; fibroblast growth factor receptor 1 [EC:2.7.10.1]  Cell adhesion molecules (CAMs)
      K04361 EGFR, ERBB1; epidermal growth factor receptor [EC:2.7.10.1]  Cell adhesion molecules (CAMs)
      K06252 TN; tenascin  Extracellular matrix (ECM) components
      K06831 LGALS3; galectin-3  Other cell surface / pericellular molecules
      K06840 SEMA3; semaphorin 3  Other cell surface / pericellular molecules
  6/4 subfamily
    CNTN1; contactin 1 [KO:K06759]
      K06550 L1CAM; L1 cell adhesion molecule  Cell adhesion molecules (CAMs)
      K06756 NRCAM; neuronal cell adhesion molecule  Cell adhesion molecules (CAMs)
      K06757 NFASC; neurofascin  Cell adhesion molecules (CAMs)
      K08114 PTPRZ; receptor-type tyrosine-protein phosphatase zeta [EC:3.1.3.48]  Cell adhesion molecules (CAMs)
    CNTN2; contactin 2 [KO:K06760]
      K06491 NCAM; neural cell adhesion molecule  Cell adhesion molecules (CAMs)
      K06756 NRCAM; neuronal cell adhesion molecule  Cell adhesion molecules (CAMs)
      K06550 L1CAM; L1 cell adhesion molecule  Cell adhesion molecules (CAMs)
      K06760 CNTN2; contactin 2  Cell adhesion molecules (CAMs)
    CNTN3; contactin 3 [KO:K06761]
      K16667 PTPRG; receptor-type tyrosine-protein phosphatase gamma [EC:3.1.3.48]  Cell adhesion molecules (CAMs)
    CNTN4; contactin 4 [KO:K06762]
      K16667 PTPRG; receptor-type tyrosine-protein phosphatase gamma [EC:3.1.3.48]  Cell adhesion molecules (CAMs)
    CNTN5; contactin 5 [KO:K06763]
      K16667 PTPRG; receptor-type tyrosine-protein phosphatase gamma [EC:3.1.3.48]  Cell adhesion molecules (CAMs)
    CNTN6; contactin 6 [KO:K06764]
      K16667 PTPRG; receptor-type tyrosine-protein phosphatase gamma [EC:3.1.3.48]  Cell adhesion molecules (CAMs)
  4/6 subfamily
    DCC; deleted in colorectal carcinoma [KO:K06765]
      K06843 NTN1; netrin 1  Other cell surface / pericellular molecules
    NEO1; neogenin [KO:K06766]
      K06847 RGM; RGM domain family  Other cell surface / pericellular molecules
      K06843 NTN1; netrin 1  Other cell surface / pericellular molecules
  10/6 subfamily
    DSCAM; Down syndrome cell adhesion molecule [KO:K06767]
      K06767 DSCAM; Down syndrome cell adhesion molecule  Cell adhesion molecules (CAMs)
      K06843 NTN1; netrin 1  Other cell surface / pericellular molecules
    DSCAML1; Down syndrome cell adhesion molecule-like protein 1 [KO:K06768]
      K06768 DSCAML1; Down syndrome cell adhesion molecule-like protein 1  Cell adhesion molecules (CAMs)
  6/13 subfamily
    SDK; protein sidekick [KO:K16353]
      K16353 SDK; protein sidekick  Cell adhesion molecules (CAMs)
  1/1 subfamily
    LRFN1, SALM2; leucine-rich repeat and fibronectin type-III domain-containing protein 1 [KO:K16354]
      K11828 DLG4, PSD95; discs large protein 4  Other cell surface / pericellular molecules
    LRFN2, SALM1; leucine-rich repeat and fibronectin type-III domain-containing protein 2 [KO:K16355]
      K11828 DLG4, PSD95; discs large protein 4  Other cell surface / pericellular molecules
    LRFN3, SALM4; leucine-rich repeat and fibronectin type-III domain-containing protein 3 [KO:K16356]
      K16356 LRFN3, SALM4; leucine-rich repeat and fibronectin type-III domain-containing protein 3  Cell adhesion molecules (CAMs)
    LRFN4, SALM3; leucine-rich repeat and fibronectin type-III domain-containing protein 4 [KO:K16357]
      K11828 DLG4, PSD95; discs large protein 4  Other cell surface / pericellular molecules
    LRFN5, SALM5; leucine-rich repeat and fibronectin type-III domain-containing protein 5 [KO:K16358]
      K16358 LRFN5, SALM5; leucine-rich repeat and fibronectin type-III domain-containing protein 5  Cell adhesion molecules (CAMs)
  N/0 subfamily
    ICAM5, TLCN; intercellular adhesion molecule 5 [KO:K06769]
      LFA-1  Cell adhesion molecules (CAMs)
        K05718 ITGAL; integrin alpha L
        K06464 ITGB2; integrin beta 2
    THY1, CD90; Thy-1 cell surface antigen [KO:K06514]
      VNR  Cell adhesion molecules (CAMs)
        K06487 ITGAV; integrin alpha V
        K06493 ITGB3; integrin beta 3
      K16338 SDC4; syndecan 4  Cell adhesion molecules (CAMs)
      CR3, Mac-1  Cell adhesion molecules (CAMs)
        K06461 ITGAM; integrin alpha M
        K06464 ITGB2; integrin beta 2
      K06830 LGALS1; galectin-1  Other cell surface / pericellular molecules
    MPZ; myelin protein zero [KO:K06770]
      K06770 MPZ; myelin protein zero  Cell adhesion molecules (CAMs)
    MAG, GMA, SIGLEC4; myelin associated glycoprotein [KO:K06771]
      K06771 MAG, GMA, SIGLEC4; myelin associated glycoprotein  Cell adhesion molecules (CAMs)
      K06831 LGALS3; galectin-3  Other cell surface / pericellular molecules
      K16659 RTN4R, NGR; reticulon-4 receptor  Other cell surface / pericellular molecules
      K16661 RTN4RL2, NGR2; reticulon-4 receptor-like 2  Other cell surface / pericellular molecules
      GM3; Hematoside [GL:G00108]  Other cell surface / pericellular molecules
    LSAMP, LAMP; limbic system-associated membrane protein [KO:K06772]
      K06772 LSAMP, LAMP; limbic system-associated membrane protein  Cell adhesion molecules (CAMs)
      K06773 OPCML, OBCAM; opioid binding protein/cell adhesion molecule-like  Cell adhesion molecules (CAMs)
      K06774 HNT; neurotrimin  Cell adhesion molecules (CAMs)
    OPCML, OBCAM; opioid binding protein/cell adhesion molecule-like [KO:K06773]
      K06773 OPCML, OBCAM; opioid binding protein/cell adhesion molecule-like  Cell adhesion molecules (CAMs)
      K06772 LSAMP, LAMP; limbic system-associated membrane protein  Cell adhesion molecules (CAMs)
      K06775 NEGR1; neuronal growth regulator 1  Cell adhesion molecules (CAMs)
    HNT; neurotrimin [KO:K06774]
      K06774 HNT; neurotrimin  Cell adhesion molecules (CAMs)
      K06772 LSAMP, LAMP; limbic system-associated membrane protein  Cell adhesion molecules (CAMs)
    NEGR1; neuronal growth regulator 1 [KO:K06775]
      K06775 NEGR1; neuronal growth regulator 1  Cell adhesion molecules (CAMs)
      K06773 OPCML, OBCAM; opioid binding protein/cell adhesion molecule-like  Cell adhesion molecules (CAMs)
    LRRC4C, NGL1; netrin-G1 ligand [KO:K07523]
      K07522 NTNG1; netrin-G1  Cell adhesion molecules (CAMs)
    LRRC4, NGL2; netrin-G2 ligand [KO:K16351]
      K16359 NTNG2; netrin-G2  Cell adhesion molecules (CAMs)
    LRRC4B, NGL3; netrin-G3 ligand [KO:K16360]
      K05695 PTPRF, LAR; receptor-type tyrosine-protein phosphatase F [EC:3.1.3.48]  Cell adhesion molecules (CAMs)
      K06777 PTPRD; receptor-type tyrosine-protein phosphatase delta [EC:3.1.3.48]  Cell adhesion molecules (CAMs)
      K06778 PTPRS; receptor-type tyrosine-protein phosphatase S [EC:3.1.3.48]  Cell adhesion molecules (CAMs)
  Enzymatic CD
    FGFR1; fibroblast growth factor receptor 1 [KO:K04362]
      K06491 NCAM; neural cell adhesion molecule  Cell adhesion molecules (CAMs)
      K06550 L1CAM; L1 cell adhesion molecule  Cell adhesion molecules (CAMs)
      K06736 CDH2, NCAD; cadherin 2, type 1, N-cadherin  Cell adhesion molecules (CAMs)
      K04358 FGF; fibroblast growth factor  Soluble ligands
      Adeno-associated virus 2 [TAX:10804] [RS:NC_001401], VP1, 2, 3  Viruses
    FGFR2; fibroblast growth factor receptor 2 [KO:K05093]
      K04358 FGF; fibroblast growth factor  Soluble ligands
    FGFR3; fibroblast growth factor receptor [KO:K05094]
      K04358 FGF; fibroblast growth factor  Soluble ligands
    FGFR4; fibroblast growth factor receptor 4 [KO:K05095]
      K06491 NCAM; neural cell adhesion molecule  Cell adhesion molecules (CAMs)
      K06736 CDH2, NCAD; cadherin 2, type 1, N-cadherin  Cell adhesion molecules (CAMs)
      K04358 FGF; fibroblast growth factor  Soluble ligands
    PDGFRA; platelet-derived growth factor receptor, alpha polypeptide [KO:K04363]
      K04359 PDGFA_B; platelet derived growth factor A/B  Soluble ligands
      K05450 PDGFC_D; platelet derived growth factor C/D  Soluble ligands
    PDGFRB; platelet-derived growth factor receptor, beta polypeptide [KO:K05089]
      K04359 PDGFA_B; platelet derived growth factor A/B  Soluble ligands
      K05450 PDGFC_D; platelet derived growth factor C/D  Soluble ligands
      K04550 LRP1, CD91; low-density lipoprotein receptor-related protein 1 (alpha-2-macroglobulin receptor)  Other cell surface / pericellular molecules
    EGFR, ERBB1; epidermal growth factor receptor [KO:K04361]
      K06550 L1CAM; L1 cell adhesion molecule  Cell adhesion molecules (CAMs)
    PTPRF, LAR; receptor-type tyrosine-protein phosphatase F [KO:K05695]
      K05695 PTPRF, LAR; receptor-type tyrosine-protein phosphatase F [EC:3.1.3.48]  Cell adhesion molecules (CAMs)
      K16336 SDC2; syndecan 2  Cell adhesion molecules (CAMs)
      K16360 LRRC4B, NGL3; netrin-G3 ligand  Cell adhesion molecules (CAMs)
      K06792 AGC1, CSPG1; aggrecan 1  Cell adhesion molecules (CAMs)
      K06793 VCAN, CSPG2; versican core protein  Cell adhesion molecules (CAMs)
      K06794 NCAN, CSPG3; neurocan core protein  Cell adhesion molecules (CAMs)
      K08115 CSPG4; chondroitin sulfate proteoglycan 4  Cell adhesion molecules (CAMs)
      K06795 BCAN; brevican  Cell adhesion molecules (CAMs)
      K08114 PTPRZ; receptor-type tyrosine-protein phosphatase zeta [EC:3.1.3.48]  Cell adhesion molecules (CAMs)
      Laminin-1  Extracellular matrix (ECM) components
        ------ LAMA1; laminin, alpha 1 [HSA:284217] [KO:K05637]
        K05636 LAMB1; laminin, beta 1
        K05635 LAMC1; laminin, gamma 1
    PTPRK; receptor-type tyrosine-protein phosphatase kappa [KO:K06776]
      K06776 PTPRK; receptor-type tyrosine-protein phosphatase kappa [EC:3.1.3.48]  Cell adhesion molecules (CAMs)
      K06831 LGALS3; galectin-3  Other cell surface / pericellular molecules
    PTPRD; receptor-type tyrosine-protein phosphatase delta [KO:K06777]
      K06777 PTPRD; receptor-type tyrosine-protein phosphatase delta [EC:3.1.3.48]  Cell adhesion molecules (CAMs)
      K16360 LRRC4B, NGL3; netrin-G3 ligand  Cell adhesion molecules (CAMs)
    PTPRM; receptor-type tyrosine-protein phosphatase mu [KO:K05693]
      K05693 PTPRM; receptor-type tyrosine-protein phosphatase mu [EC:3.1.3.48]  Cell adhesion molecules (CAMs)
    PTPRS; receptor-type tyrosine-protein phosphatase S [KO:K06778]
      K06778 PTPRS; receptor-type tyrosine-protein phosphatase S [EC:3.1.3.48]  Cell adhesion molecules (CAMs)
      K16360 LRRC4B, NGL3; netrin-G3 ligand  Cell adhesion molecules (CAMs)
      K06794 NCAN, CSPG3; neurocan core protein  Cell adhesion molecules (CAMs)
      K06254 AGRN; agrin  Extracellular matrix (ECM) components
      K06823 COL18A; collagen, type XVIII, alpha  Extracellular matrix (ECM) components
    PTPRT; receptor-type tyrosine-protein phosphatase T [KO:K13297]
      K13297 PTPRT; receptor-type tyrosine-protein phosphatase T [EC:3.1.3.48]  Cell adhesion molecules (CAMs)
    PTPRU; receptor-type tyrosine-protein phosphatase U [KO:K16662]
      K16662 PTPRU; receptor-type tyrosine-protein phosphatase U [EC:3.1.3.48]  Cell adhesion molecules (CAMs)
    PTPRB, PTPB; receptor-type tyrosine-protein phosphatase beta [KO:K05694]
      K06533 CDH5; cadherin 5, type 2, VE-cadherin  Cell adhesion molecules (CAMs)
Others
  VCAM1; vascular cell adhesion molecule 1 [KO:K06527]
    VLA-4  Cell adhesion molecules (CAMs)
      K06483 ITGA4; integrin alpha 4
      K05719 ITGB1; integrin beta 1
    VLA-9  Cell adhesion molecules (CAMs)
      K06585 ITGA9; integrin alpha 9
      K05719 ITGB1; integrin beta 1
    CR3, Mac-1  Cell adhesion molecules (CAMs)
      K06461 ITGAM; integrin alpha M
      K06464 ITGB2; integrin beta 2
    alpha D beta 2  Cell adhesion molecules (CAMs)
      K06594 ITGAD; integrin alpha D
      K06464 ITGB2; integrin beta 2
    alpha 4 beta7  Cell adhesion molecules (CAMs)
      K06483 ITGA4; integrin alpha 4
      K06590 ITGB7; integrin beta 7
    enterotoxin type A, putative [SAC:SACOL1657]  Bacterial pathogens
    seb; staphylococcal enterotoxin B [SAC:SACOL0907]  Bacterial pathogens
    K11043 tst; toxic shock syndrome toxin-1  Bacterial pathogens
    sec3; enterotoxin typeC3 [SAV:SAV2009]  Bacterial pathogens
    speA3; exotoxin type A - phage associated [SPG:SpyM3_1301]  Bacterial pathogens
    Encephalomyocarditis virus [TAX:12104] [RS:NC_001479]  Viruses
  PECAM1, CD31; platelet/endothelial cell adhesion molecule [KO:K06471]
    K06471 PECAM1, CD31; platelet/endothelial cell adhesion molecule  Cell adhesion molecules (CAMs)
    VNR  Cell adhesion molecules (CAMs)
      K06487 ITGAV; integrin alpha V
      K06493 ITGB3; integrin beta 3
    K01242 CD38_157; NAD+ nucleosidase [EC:3.2.2.5]  Soluble ligands
    K06552 CD177, PRV1; CD177 antigen  Other cell surface / pericellular molecules
  MADCAM1; mucosal vascular addressin cell adhesion molecule 1 [KO:K06779]
    K06495 SELL; selectin, lymphocyte  Cell adhesion molecules (CAMs)
    alpha 4 beta7  Cell adhesion molecules (CAMs)
      K06483 ITGA4; integrin alpha 4
      K06590 ITGB7; integrin beta 7
  PVRL1; poliovirus receptor-related 1 [KO:K06081]
    K06081 PVRL1; poliovirus receptor-related protein 1  Cell adhesion molecules (CAMs)
    K06592 PVRL3; poliovirus receptor-related protein 3  Cell adhesion molecules (CAMs)
    K06593 PVRL4; poliovirus receptor-related 4  Cell adhesion molecules (CAMs)
    K06780 CADM3, IGSF4B, NECL1, TSLL1; cell adhesion molecule 3  Cell adhesion molecules (CAMs)
    K06517 CD96; CD96 antigen  Cell adhesion molecules (CAMs)
    Human herpesvirus 1 [TAX:10298] [RS:NC_001806], gD  Viruses
    Human herpesvirus 2 [TAX:10310] [RS:NC_001798], gD  Viruses
  PVRL2; poliovirus receptor-related 2 [KO:K06531]
    K06531 PVRL2; poliovirus receptor-related protein 2  Cell adhesion molecules (CAMs)
    K06592 PVRL3; poliovirus receptor-related protein 3  Cell adhesion molecules (CAMs)
    K06567 CD226, DNAM1; CD226 antigen  Cell adhesion molecules (CAMs)
    K16350 TIGIT; T-cell immunoreceptor with Ig and ITIM domains  Cell adhesion molecules (CAMs)
    Human herpesvirus 1 [TAX:10298] [RS:NC_001806], gD  Viruses
    Human herpesvirus 2 [TAX:10310] [RS:NC_001798], gD  Viruses
  PVRL3; poliovirus receptor-related 3 [KO:K06592]
    K06592 PVRL3; poliovirus receptor-related protein 3  Cell adhesion molecules (CAMs)
    K06081 PVRL1; poliovirus receptor-related protein 1  Cell adhesion molecules (CAMs)
    K06531 PVRL2; poliovirus receptor-related protein 2  Cell adhesion molecules (CAMs)
    K06781 CADM1, IGSF4, NECL2, TSLC1; cell adhesion molecule 1  Cell adhesion molecules (CAMs)
    K06780 CADM3, IGSF4B, NECL1, TSLL1; cell adhesion molecule 3  Cell adhesion molecules (CAMs)
    K06539 PVR, NECL5; poliovirus receptor  Cell adhesion molecules (CAMs)
    K16350 TIGIT; T-cell immunoreceptor with Ig and ITIM domains  Cell adhesion molecules (CAMs)
  PVRL4; poliovirus receptor-related 4 [KO:K06593]
    K06593 PVRL4; poliovirus receptor-related 4  Cell adhesion molecules (CAMs)
    K06081 PVRL1; poliovirus receptor-related protein 1  Cell adhesion molecules (CAMs)
  CADM3, IGSF4B, NECL1, TSLL1; cell adhesion molecule 3 [KO:K06780 ]
    K06780 CADM3, IGSF4B, NECL1, TSLL1; cell adhesion molecule 3  Cell adhesion molecules (CAMs)
    K06781 CADM1, IGSF4, NECL2, TSLC1; cell adhesion molecule 1  Cell adhesion molecules (CAMs)
    K06783 CADM4, IGSF4C, TSLL2; cell adhesion molecule 4  Cell adhesion molecules (CAMs)
    K06081 PVRL1; poliovirus receptor-related protein 1  Cell adhesion molecules (CAMs)
    K06592 PVRL3; poliovirus receptor-related protein 3  Cell adhesion molecules (CAMs)
  CADM1, IGSF4, NECL2, TSLC1; cell adhesion molecule 1 [KO:K06781]
    K06780 CADM3, IGSF4B, NECL1, TSLL1; cell adhesion molecule 3  Cell adhesion molecules (CAMs)
    K06781 CADM1, IGSF4, NECL2, TSLC1; cell adhesion molecule 1  Cell adhesion molecules (CAMs)
    K06782 CADM2, IGSF4D, NECL3; cell adhesion molecule 2  Cell adhesion molecules (CAMs)
    K06592 PVRL3; poliovirus receptor-related protein 3  Cell adhesion molecules (CAMs)
    K16361 CRTAM; cytotoxic and regulatory T-cell molecule  Cell adhesion molecules (CAMs)
  CADM2, IGSF4D, NECL3; cell adhesion molecule 2 [KO:K06782]
    K06781 CADM1, IGSF4, NECL2, TSLC1; cell adhesion molecule 1  Cell adhesion molecules (CAMs)
    K06782 CADM2, IGSF4D, NECL3; cell adhesion molecule 2  Cell adhesion molecules (CAMs)
    K06783 CADM4, IGSF4C, TSLL2; cell adhesion molecule 4  Cell adhesion molecules (CAMs)
  CADM4, IGSF4C, TSLL2; cell adhesion molecule 4 [KO:K06783]
    K06780 CADM3, IGSF4B, NECL1, TSLL1; cell adhesion molecule 3  Cell adhesion molecules (CAMs)
    K06782 CADM2, IGSF4D, NECL3; cell adhesion molecule 2  Cell adhesion molecules (CAMs)
  PVR, NECL5; poliovirus receptor [KO:K06539]
    K06567 CD226, DNAM1; CD226 antigen  Cell adhesion molecules (CAMs)
    K06592 PVRL3; poliovirus receptor-related protein 3  Cell adhesion molecules (CAMs)
    K06517 CD96; CD96 antigen  Cell adhesion molecules (CAMs)
    K16350 TIGIT; T-cell immunoreceptor with Ig and ITIM domains  Cell adhesion molecules (CAMs)
    Human poliovirus 1 Mahoney [TAX:12081], VP1, 2, 3  Viruses
    Human poliovirus 1 strain Sabin [TAX:12082], VP1, 2, 3  Viruses
    Poliovirus type 2 (strain Lansing) [TAX:12084], VP1, 2, 3  Viruses
    Poliovirus type 2 (strain W-2) [TAX:12085], VP1, 2, 3  Viruses
    Poliovirus type 3 (strain 23127) [TAX:12087], VP1, 2, 3  Viruses
    Poliovirus type 3 (strains P3/LEON/37 AND P3/LEON 12A[1]B) [TAX:12088], VP1, 2, 3  Viruses
  ICAM4; intercellular adhesion molecule 4 [KO:K06581]
    VNR  Cell adhesion molecules (CAMs)
      K06487 ITGAV; integrin alpha V
      K06493 ITGB3; integrin beta 3
    LFA-1  Cell adhesion molecules (CAMs)
      K05718 ITGAL; integrin alpha L
      K06464 ITGB2; integrin beta 2
    CR3, Mac-1  Cell adhesion molecules (CAMs)
      K06461 ITGAM; integrin alpha M
      K06464 ITGB2; integrin beta 2
    alpha IIb beta 3  Cell adhesion molecules (CAMs)
      K06476 ITGA2B; integrin alpha 2B
      K06493 ITGB3; integrin beta 3
    alpha V beta 1  Cell adhesion molecules (CAMs)
      K06487 ITGAV; integrin alpha V
      K05719 ITGB1; integrin beta 1
    alpha V beta 5  Cell adhesion molecules (CAMs)
      K06487 ITGAV; integrin alpha V
      K06588 ITGB5; integrin beta 5
    p150/95  Cell adhesion molecules (CAMs)
      K06462 ITGAX; integrin alpha X
      K06464 ITGB2; integrin beta 2
  CEACAM; carcinoembryonic antigen-related cell adhesion molecule [KO:K06499]
    K06499 CEACAM; carcinoembryonic antigen-related cell adhesion molecule  Cell adhesion molecules (CAMs)
    K06494 SELE; selectin, endothelial cell  Cell adhesion molecules (CAMs)
    K06563 CD209; CD209 antigen  Cell adhesion molecules (CAMs)
    K06831 LGALS3; galectin-3  Other cell surface / pericellular molecules
    opaD; OpaD [NGO:NGO1513]  Bacterial pathogens
    Haemophilus influenzae Rd KW20 (serotype d) [TAX:71421] [GN:hin]  Bacterial pathogens
    Murine hepatitis virus [TAX:11138] [RS:NC_001846], spike protein  Viruses
  ROBO4; roundabout, axon guidance receptor, homolog 4 (Drosophila) [KO:K06784]
    K06753 ROBO1; roundabout, axon guidance receptor 1  Cell adhesion molecules (CAMs)
    K07521 UNC5; netrin receptor unc-5  Cell adhesion molecules (CAMs)
    K06839 SLIT2; slit 2  Other cell surface / pericellular molecules
    K06850 SLIT3; slit 3  Other cell surface / pericellular molecules
